Pathway figure: Proposed structure and processing of WT and ConA 1-1 OSLs
Paper: Defects in the N-Linked Oligosaccharide Biosynthetic Pathway in a Trypanosoma brucei Glycosylation Mutant  . Alvaro Acosta-Serrano, et al. Eukaryot Cell. 2004 Apr;3(2):255-263. PMC387663, F6
Possible Homo sapiens genes, matched automatically to the figure's text: MAN2A1, MAN2C1, LEMD3, LGALS3, LGALS4, LGALS1

Caption: Proposed structure and processing of WT and ConA 1-1 OSLs. After formation of WT OSL (containing Man9GlcNAc2) (A) and ConA 1-1 OSL (containing Man7GlcNAc2) (B), glycans are transferred to EP-procyclins. Whereas the WT glycan is efficiently transferred to procyclins, those from mutants are only partially transferred, forming underglycosylated proteins. Subsequently, all the α1-2Man residues are removed from glycans by specific mannosidases, forming procyclins bearing Man5GlcNAc2 (WT) or Man4GlcNAc2 (ConA 1-1). Whereas WT glycans are not further processed, most glycans in ConA 1-1 EP-procyclins are modified to hybrid types by the addition of an N-acetyllactosamine group to the terminal α1-3Man residue. *, Man residue in WT whose transfer is defective in ConA 1-1. “(+/−)” indicates that some procyclin glycosylation sites are unmodified in ConA 1-1 cells.
